Peroxisomal fatty acid B‐oxidation and VLCFA metabolism
Peroxisomal Lipid Metabolism as a Therapeutic Target in Leukemia. Ekaterina N. Parfenova, et al. Mol Nutr Food Res. 2026 Jun 14;70(11). PMC13266374, F1

Overview of peroxisomal fatty acid β‐oxidation and VLCFA metabolism. Schematic illustrating the major pathways of very long‐chain fatty acid (VLCFA) metabolism within the peroxisome. Activation of VLCFA by acyl‐CoA synthetases (e.g., FATP2/4) produces VLCFA‐CoA, which is imported via ABCD1/2 into the peroxisomal matrix for successive rounds of β‐oxidation. The process involves: (1) dehydrogenation by acyl‐CoA oxidase (ACOX1/3) generates H2O2 and trans‐2‐enoyl‐CoA; (2,3) hydrolysis and second dehydrogenation by D‐bifunctional protein (HSD17B4); and (4) thiolysis by 3‐ketoacyl‐CoA thiolase (ACAA1) yieldis acetyl‐CoA and shortened acyl‐CoA, which re‐enters the cycle or exits via carnitine O‐octanoyltransferase (CROT) for mitochondrial β‐oxidation. Acetyl‐CoA exits via carnitine acetyltransferase and is directed to mitochondrial TCA cycle. Branched‐chain pristanic acid and bile acid intermediates are imported via ABCD3 to undergo α‐oxidation followed by β‐oxidation. Catalase detoxifies H2O2 in the antioxidant pathway, as well as acyl‐CoA binding domain containing 5 (ACBD5) enabling bidirectional H2O2 shuttling for enhanced ROS buffering efficiency

Automatic matches of the figure's words to Homo sapiens gene names (unchecked): ABCD2, ABCD1, ACBD5, ACOX1, ACOX2, ACOX3, HSD17B4, ACAA1, CRAT, CROT, ABCD3
